Kidney dysfunction by decreased thyroid hormone
Adverse outcome pathway 128, AOP-Wiki. Short name: Kidney dysfunction
OECD status: Under Development

Events in order:
1. Molecular initiating event: Thyroid hormone synthesis, Decreased [cellular level]
2. Key event: Decreased, Glomerular filtration [tissue level]
3. Key event: Decreased, Renal plasma flow [tissue level]
4. Key event: Decreased, Sodium reabsorption [organ level]
5. Key event: Decreased, Renal ability to dilute urine [organ level]
6. Key event: Thyroxine (T4) in serum, Decreased [tissue level]
7. Key event: Increased, Serum creatinine [organ level]
8. Key event: Occurrence, Cystic dilatation (renal tubule) [organ level]
9. Key event: Occurrence, Cytoplasmic vacuolization (podocyte) [organ level]
10. Key event: Occurrence, Cytoplasmic vacuolization (Renal tubule) [organ level]
11. Adverse outcome: Occurrence, Kidney toxicity [organ level]

Causal links:
- Thyroid hormone synthesis, Decreased leads to Thyroxine (T4) in serum, Decreased (adjacent, evidence high)
- Thyroid hormone synthesis, Decreased leads to Increased, Serum creatinine (adjacent, evidence high)
- Decreased, Glomerular filtration leads to Occurrence, Kidney toxicity (adjacent, evidence high)
- Decreased, Renal plasma flow leads to Occurrence, Kidney toxicity (adjacent, evidence high)
- Decreased, Sodium reabsorption leads to Occurrence, Kidney toxicity (adjacent, evidence high)
- Decreased, Renal ability to dilute urine leads to Occurrence, Kidney toxicity (adjacent, evidence high)
- Thyroxine (T4) in serum, Decreased leads to Occurrence, Cytoplasmic vacuolization (Renal tubule) (adjacent, evidence low)
- Thyroxine (T4) in serum, Decreased leads to Occurrence, Cystic dilatation (renal tubule) (adjacent, evidence low)
- Thyroxine (T4) in serum, Decreased leads to Occurrence, Cytoplasmic vacuolization (podocyte) (adjacent, evidence low)
- Increased, Serum creatinine leads to Occurrence, Cytoplasmic vacuolization (Renal tubule) (adjacent, evidence low)
- Increased, Serum creatinine leads to Occurrence, Cystic dilatation (renal tubule) (adjacent, evidence low)
- Increased, Serum creatinine leads to Occurrence, Cytoplasmic vacuolization (podocyte) (adjacent, evidence low)
- Occurrence, Cytoplasmic vacuolization (Renal tubule) leads to Decreased, Glomerular filtration (non-adjacent, evidence low)
- Occurrence, Cytoplasmic vacuolization (Renal tubule) leads to Decreased, Renal plasma flow (non-adjacent, evidence low)
- Occurrence, Cytoplasmic vacuolization (Renal tubule) leads to Decreased, Sodium reabsorption (non-adjacent, evidence low)
- Occurrence, Cytoplasmic vacuolization (Renal tubule) leads to Decreased, Renal ability to dilute urine (non-adjacent, evidence low)
- Occurrence, Cystic dilatation (renal tubule) leads to Decreased, Glomerular filtration (non-adjacent, evidence low)
- Occurrence, Cystic dilatation (renal tubule) leads to Decreased, Renal plasma flow (non-adjacent, evidence low)
- Occurrence, Cystic dilatation (renal tubule) leads to Decreased, Sodium reabsorption (non-adjacent, evidence low)
- Occurrence, Cystic dilatation (renal tubule) leads to Decreased, Renal ability to dilute urine (non-adjacent, evidence low)
- Occurrence, Cytoplasmic vacuolization (podocyte) leads to Decreased, Glomerular filtration (non-adjacent, evidence low)
- Occurrence, Cytoplasmic vacuolization (podocyte) leads to Decreased, Renal plasma flow (non-adjacent, evidence low)
- Occurrence, Cytoplasmic vacuolization (podocyte) leads to Decreased, Sodium reabsorption (non-adjacent, evidence low)
- Occurrence, Cytoplasmic vacuolization (podocyte) leads to Decreased, Renal ability to dilute urine (non-adjacent, evidence low)

Taxa (evidence): Sprague-Dawley (high), Homo sapiens
Life stages: 1 to < 3 months (high), Adults (high)
Sex: Male (high), Unspecific (high)